fatty acid kinase
KEGG ortholog K07030
Symbol: fakA
EC: 2.7.2.18

[Functional classification]
* KEGG Orthology (KO) > Not Included in Pathway or Brite > Unclassified: metabolism > Enzymes with EC numbers
* Enzymes > 2. Transferases > 2.7  Transferring phosphorus-containing groups > 2.7.2  Phosphotransferases with a carboxy group as acceptor > 2.7.2.18  fatty acid kinase

[Genes in model organisms]
* Bacillus subtilis subsp. subtilis 168: yloV
* Mycobacterium tuberculosis H37Rv: Rv2974c

[Cross-references]
* COG: COG1461

[References]
* Parsons JB et al. Identification of a two-component fatty acid kinase responsible for host fatty acid incorporation by Staphylococcus aureus. Proc Natl Acad Sci U S A 111:10532-7 (2014) doi:10.1073/pnas.1408797111
